Organism: Campylobacter concisus (strain 13826)

Sub-pathway: L-isoleucine from 2-oxobutanoate
Step 2 of 4: Ketol-acid reductoisomerase (NADP(+)), gene ilvC (Ccon26_13100), UniProt A7ZEF1, EC 1.1.1.86
  (2R)-2,3-dihydroxy-3-methylbutanoate + NADP(+) = (2S)-2-acetolactate + NADPH + H(+) [RHEA:22068]
  (2R,3R)-2,3-dihydroxy-3-methylpentanoate + NADP(+) = (S)-2-ethyl-2-hydroxy-3-oxobutanoate + NADPH + H(+) [RHEA:13493]
  Cofactors: Mg(2+)
  Function: Involved in the biosynthesis of branched-chain amino acids (BCAA). Catalyzes an alkyl-migration followed by a ketol-acid reduction of (S)-2-acetolactate (S2AL) to yield (R)-2,3-dihydroxy-isovalerate. In the isomerase reaction, S2AL is rearranged via a Mg-dependent methyl migration to produce 3-hydroxy-3-methyl-2-ketobutyrate (HMKB). In the reductase reaction, this 2-ketoacid undergoes a metal-dependent reduction by NADPH to yield (R)-2,3-dihydroxy-isovalerate.
  Evidence for the pathway: by sequence model

Pathway: L-isoleucine biosynthesis (amino-acid biosynthesis) in Campylobacter concisus (strain 13826).
